A drug

Properties
  Formula: C39H62O14
  Exact mass: 754.4140
  Mol weight: 754.90

Efficacy
  Anti-atherosclerotic, Antihypocholesterolemic, Cholesterol absorption inhibitor

Name of this drug: Pamaqueside (USAN/INN)
KEGG drug D05344

Cross-references
  CAS: 150332-35-7
  PubChem: 47207030
  LigandBox: D05344
